The SARS3b Protein (SARS3b) Family (TC 9.B.375)
===============================================

Transporter Classification Database family. Class 9: Incompletely Characterized Transport Systems; subclass 9.B: Putative transport proteins.

The SARS3b Protein (SARS3b) Family

This family consists of several viral proteins, all fairly closely related in sequence. The SARS3b protein (9.B.375.1.1) is 154 aas, possibly with as many as 3 TMSs.